A biochemical reaction

[Equation]
6-Mercaptopurine ribonucleoside triphosphate + H2O <=> 6-Thioinosine-5'-monophosphate + Diphosphate

[Compounds]
  H2O (C00001, H2O)
  Diphosphate (C00013, H4P2O7)
  6-Thioinosine-5'-monophosphate (C04646, C10H13N4O7PS)
  6-Mercaptopurine ribonucleoside triphosphate (C16617, C10H15N4O13P3S)

[Substrate-product pairs]
  6-Thioinosine-5'-monophosphate / 6-Mercaptopurine ribonucleoside triphosphate (RC00002)

[Pathways]
  Drug metabolism - other enzymes (map00983)

The reaction described above: inosine triphosphate pyrophosphatase
KEGG reaction R08243

[Enzymes]
  XTP/dITP diphosphatase (EC 3.6.1.66)

[Orthologs]
  XTP/dITP diphosphohydrolase (rdgB, ITPA, K01519): human ITPA; budding yeast HAM1; Arabidopsis AT4G13720; E. coli rdgB
